MNXR206739: reaction in the MetaNetX namespace

Reaction: hepoxilin A3-C = glutathione + (5Z,9E,14Z)-(8xi,11R,12S)-11,12-epoxy-8-hydroxyicosa-5,9,14-trienoate
Mass and charge balanced.

The same reaction in each source database:
- VMH RE3521C: Reduced glutathione + (5Z,9E,14Z)-(8xi,11R,12S)-11,12-epoxy-8-hydroxyicosa-5,9,14-trienoate => hepoxilin A3-C
- VMH RE3521M: Reduced glutathione + (5Z,9E,14Z)-(8xi,11R,12S)-11,12-epoxy-8-hydroxyicosa-5,9,14-trienoate => hepoxilin A3-C
- VMH RE3521R: Reduced glutathione + (5Z,9E,14Z)-(8xi,11R,12S)-11,12-epoxy-8-hydroxyicosa-5,9,14-trienoate => hepoxilin A3-C
- VMH RE3521X: Reduced glutathione + (5Z,9E,14Z)-(8xi,11R,12S)-11,12-epoxy-8-hydroxyicosa-5,9,14-trienoate => hepoxilin A3-C
